A lipid-related gene of Homo sapiens (LIPID MAPS Proteome Database).

EC Number: 2.3.1.-
Summary: This gene belongs to the membrane-bound O-acetyltransferase superfamily. The encoded transmembrane protein is an enzyme that transfers organic compounds, preferably from oleoyl-CoA, to hydroxyl groups of protein targets in membranes. A translocation disrupting this gene may be associated with brachydactyly syndactyly syndrome. Alternately spliced transcript variants have been described for this gene. [provided by RefSeq, Nov 2012]
Catalytic Activity: Acyl-CoA + 1-acyl-sn-glycero-3- phosphatidylserine = CoA + 1,2-diacyl-sn-glycero-3- phosphatidylserine.
Enzyme Regulation: Partially inhibited by thimerosal.
Function: Acyltransferase which mediates the conversion of lysophosphatidylserine (1-acyl-2-hydroxy-sn-glycero-3-phospho-L- serine or LPS) into phosphatidylserine (1,2-diacyl-sn-glycero-3- phospho-L-serine or PS) (LPSAT activity). Prefers oleoyl-CoA as the acyl donor. Lysophospholipid acyltransferases (LPLATs) catalyze the reacylation step of the phospholipid remodeling pathway also known as the Lands cycle
Pathway: Lipid metabolism; phospholipid metabolism.
Similarity: Belongs to the membrane-bound acyltransferase family
Subcellular Location: Membrane ; Multi-pass membrane protein
Tissue Specificity: Expressed in neutrophils
KEGG pathways: Glycerolipid metabolism; Glycerophospholipid metabolism; Metabolic pathways; Triacylglycerol biosynthesis
Reactome pathways: Acyl chain remodelling of PE; Acyl chain remodelling of PS; Glycerophospholipid biosynthesis; Metabolism; Metabolism of lipids and lipoproteins; Phospholipid metabolism
GO function: transferase activity, transferring acyl groups other than amino-acyl groups (IEA)
GO process: glycerophospholipid biosynthetic process (TAS); phosphatidylethanolamine acyl-chain remodeling (TAS); phosphatidylserine acyl-chain remodeling (TAS); phospholipid metabolic process (TAS); small molecule metabolic process (TAS)
GO component: endoplasmic reticulum membrane (TAS); integral component of membrane (IEA)
Domains: Membrane bound O-acyl transferase, MBOAT

The entry described above is MBOAT1, membrane bound O-acyltransferase domain containing 1 (Homo sapiens).